Adrb2 (MGI:MGI:87938)
Organism: Mus musculus
Type: Gene Ontology causal activity model

Annotated activities:
- Adrb2 has beta2-adrenergic receptor activity; occurs in brown adipocyte [PMID 7738011]
- Adrb2 has beta2-adrenergic receptor activity; occurs in hepatocyte; occurs in liver [PMID 6321299]
- Adrb2 has beta2-adrenergic receptor activity; occurs in lung [PMID 11557593, PMID 8693001]
- Adrb2 has beta2-adrenergic receptor activity; occurs in heart [PMID 8693001]
- Adrb2 has beta2-adrenergic receptor activity [PMID 9305915]
- Adrb2 acts causally upstream of or within response to cold [PMID 12161655]
- Adrb2 acts causally upstream of or within positive regulation of bone mineralization [PMID 15724149]
- Adrb2 acts causally upstream of or within negative regulation of smooth muscle contraction [PMID 12925702]
- Adrb2 acts causally upstream of or within regulation of sodium ion transport [PMID 15016730]
- Adrb2 acts causally upstream of or within bone resorption [PMID 15724149]
- Adrb2 acts causally upstream of or within adenylate cyclase-activating G protein-coupled receptor signaling pathway [PMID 2834198]
- Adrb2 acts causally upstream of or within regulation of systemic arterial blood pressure by norepinephrine-epinephrine [PMID 10358008]
- Adrb2 acts causally upstream of or within norepinephrine-epinephrine-mediated vasodilation involved in regulation of systemic arterial blood pressure [PMID 10358009]
- Adrb2 acts causally upstream of or within diet induced thermogenesis [PMID 12161655]
- Adrb2 acts causally upstream of or within brown fat cell differentiation (occurs in brown fat; results in acquisition of features of brown adipocyte) [PMID 12387862]
- Adrb2 acts causally upstream of or within negative regulation of multicellular organism growth [PMID 12387862]
- Adrb2 acts causally upstream of or within positive regulation of transcription by RNA polymerase II (input Tnfsf11) [PMID 15724149]
- Adrb2 acts causally upstream of or within heat generation [PMID 12161655]
- Adrb2 acts causally upstream of or within adenylate cyclase-activating G protein-coupled receptor signaling pathway (occurs in bone; occurs in osteoblast) [PMID 15724149]
- Adrb2 acts causally upstream of or within adenylate cyclase-activating G protein-coupled receptor signaling pathway (occurs in lung) [PMID 11557593]
- Adrb2 has protein binding [PMID 9235896]
Other statements:
- Adrb2 (located in apical plasma membrane (part of tracheal epithelial cell; part of trachea)) [PMID 14625387]
- Adrb2 (located in membrane (part of liver; part of hepatocyte)) [PMID 6321299]
- Adrb2 (located in membrane) [PMID 2834198]
- Adrb2 (located in nucleus (part of early embryonic cell (metazoa); part of embryo)) [PMID 15791602]
- Adrb2 (located in plasma membrane) [PMID 9235896]
- Adrb2 (part of signaling receptor complex) [PMID 23382219]